GSK-3 family as therapeutic target for myocardial diseases
The GSK-3 family as therapeutic target for myocardial diseases. Hind Lal, et al. Circ Res. ;116(1):138-149. PMC4283216, F1

In response to growth factor binding to their receptors, the PI3K/Akt pathway is activated, leading to inhibition of GSK-3. GSK-3 negatively regulates a host of factors downstream of growth factor signaling, so the consequences of GSK-3 inhibition are activation of these factors including: 1) NF-AT-hypertrophy regulator, 2) glycogen synthase-glycogen synthesis regulator, 3) mTORC1-autophagy and metabolism regulator, 4) D- and E-type cyclins-cell cycle regulator, 3) Myc-metabolism and proliferation regulator. An alternative mechanism to inhibit GSK-3 is mediated by p38. GSK-3β directly binds with SMAD-3 to negatively regulate the profibrotic TGF-β1 signaling. GSK-3 is well known to regulate the canonical Wnt signaling. Phosphorylation of β-catenin by GSK-3 leads to the ubiquitination and degradation of β-catenin by the proteasome, preventing gene expression. In the absence of GSK-3, β-catenin is stabilized, and then translocates to the nucleus leading to gene expression. β-catenin regulates a host of processes from fibrosis to cardiac hypertrophy. GSK-3α regulates AMPK and mTOR, the master regulators of autophagy and metabolism. In the absence of GSK-3α, mTOR is dysregulated leading to impaired autophagy which accelerates the progression of aging. GSK-3α also regulates the β-adrenergic receptor responsiveness and cAMP production via unknown mechanisms. GSK-3α directly interacts and phosphorylates cyclin E1 in cardiomyocytes and its deletion promotes E2F-1 and cyclin E1 recruitment and induces the re-entry of adult cardiomyocytes into the cell cycle. (llustration Credit: Ben Smith).

Text mining of the figure suggests these Homo sapiens genes: ILK, SMAD2, SMAD4, SMAD3, SMAD6, RHOA, GSK3A, APC, PDK1, CTNNB1, E2F1, SMAD7, MYC
